MNXR174153: NAD+:protein-L-arginine ADP-D-ribosyltransferase

Reaction: NAD(P) + L-arginine = nicotinamide + N(omega)-(ADP-D-ribosyl)-L-arginine residue
Not balanced or not checked.
Compounds:
- NAD(P) (MNXM137; metacycM:NAD-P-OR-NOP), C21H25N7O14P2*, charge -1, SMILES [*]O[C@@H]1[C@H](O)[C@@H](COP(=O)([O-])OP(=O)([O-])OC[C@H]2O[C@@H]([N+]3=CC=CC(C(N)=O)=C3)[C@H](O)[C@@H]2O)O[C@H]1N1C=NC2=C(N)N=CN=C21
- L-arginine (MNXM739527; chebi:32682), C6H15N4O2, charge 1, SMILES NC(=[NH2+])NCCC[C@H]([NH3+])C(=O)[O-]
- nicotinamide (MNXM216; chebi:17154), C6H6N2O, charge 0, SMILES NC(=O)C1=CC=CN=C1
- N(omega)-(ADP-D-ribosyl)-L-arginine residue (MNXM726744; chebi:142554), C21H32N9O14P2*2, charge -1, SMILES [*]N[C@@H](CCCNC(=[NH2+])NC1O[C@H](COP(=O)([O-])OP(=O)([O-])OC[C@H]2O[C@@H](N3C=NC4=C3N=CN=C4N)[C@H](O)[C@@H]2O)[C@@H](O)[C@H]1O)C([*])=O
EC numbers: 2.4.2.31 (NAD(+)--protein-arginine ADP-ribosyltransferase)

The same reaction in each source database:
- ModelSEED rxn17621 (NAD+:protein-L-arginine ADP-D-ribosyltransferase; 2.4.2.31-RXN.c; ADP-ribosyltransferase; ART; ART1; ART2; ART3; ART4; ART5; ART6; ART7; NAD(P)+-arginine ADP-ribosyltransferase; NAD(P)+-protein-arginine ADP-ribosyltransferase; NAD(P)+:L-arginine ADP-D-ribosyltransferase; NAD(P)+:protein-L-arginine ADP-D-ribosyltransferase; NAD+-protein-arginine ADP-ribosyltransferase; NAD+:L-arginine ADP-D-ribosyltransferase; mono(ADP-ribosyl)transferase; mono-ADP-ribosyltransferase): L-Arginine + NAD-P-OR-NOP = Nicotinamide + CPD-557
